MB327
Tetronarce californica, Comparative Toxicogenomics Database, MeSH C571852

Effects on cell and tissue processes:
- MB327 analog inhibits the reaction [Carbachol results in increased negative regulation of acetylcholine-gated cation channel activity], in Electric Organ, Cell Membrane (PMID 29024789)
- MB327 inhibits the reaction [Carbachol results in increased negative regulation of acetylcholine-gated cation channel activity], in Electric Organ, Cell Membrane (PMID 29024789)
